Organism: Chlorobium luteolum (strain DSM 273 / BCRC 81028 / 2530) (Pelodictyon luteolum)

Sub-pathway: L-homocysteine from S-adenosyl-L-homocysteine
Step 1 of 1: Adenosylhomocysteinase, gene ahcY (Plut_0671), UniProt Q3B532, EC 3.13.2.1
  S-adenosyl-L-homocysteine + H2O = L-homocysteine + adenosine [RHEA:21708]
  Cofactors: NAD(+)
  Location: Cytoplasm
  Function: May play a key role in the regulation of the intracellular concentration of adenosylhomocysteine.
  Evidence for the pathway: by sequence model

Pathway: L-homocysteine biosynthesis (amino-acid biosynthesis) in Chlorobium luteolum (strain DSM 273 / BCRC 81028 / 2530) (Pelodictyon luteolum).
